Type: protein
Organism: Homo sapiens

Curated causal relations that act on it:
- CIB2 (Calcium and integrin-binding family member 2) up-regulates the activity of [this protein] by binding.
  Evidence (PMID 28663585; Mus musculus, hair cell): Furthermore, we report that calcium and integrin-binding protein 2 binds to the components of the hair cell mechanotransduction complex, [this protein] and TMC2, and these interactions are disrupted by deafness-causing Cib2 mutations. We conclude that calcium and integrin-binding protein 2 is required for normal operation of the mechanotransducer channels and is involved in limiting the growth of transducing stereocilia.
- PCDH15 (Protocadherin-15) up-regulates the activity of [this protein] by binding.
  Evidence (PMID 25114259; Homo sapiens, HEK-293 cell, inner ear): Although several studies show that the tip links, composed of PCDH15 and CDH23, are required for normal mechanotransduction, it is unclear how they are coupled to the transduction machinery. Likewise, it has been demonstrated that the transmembrane channel-like proteins [this protein] and TMC2 are required for mechanosensitive responses in hair cells, but how they interact with other components of the mechanotransduction complex is not known. Here, we show that [this protein] and TMC2 can interact with PCDH15, thereby establishing a critical connection between the tip link and these putative components of the mechanotransduction channel in hair cells.

Regulated entity: TMC1
Identifier: Q8TDI8
Protein name: Transmembrane channel-like protein 1